Ticam1 (MGI:MGI:2147032)
GO-CAM causal activity model. Organism: Mus musculus.

Annotated activities:
- Ticam1 acts causally upstream of or within lipopolysaccharide-mediated signaling pathway (occurs in macrophage) [PMID 12872135]
- Ticam1 acts causally upstream of or within positive regulation of interferon-beta production [PMID 12855817]
- Ticam1 acts causally upstream of or within positive regulation of protein ubiquitination [PMID 19734906]
- Ticam1 acts causally upstream of or within positive regulation of natural killer cell activation [PMID 21059856]
- Ticam1 acts causally upstream of or within positive regulation of nitric oxide biosynthetic process [PMID 12872135]
- Ticam1 acts causally upstream of or within response to exogenous dsRNA (occurs in macrophage) [PMID 12872135]
- Ticam1 acts causally upstream of or within MyD88-independent toll-like receptor signaling pathway (occurs in macrophage) [PMID 12872135]
- Ticam1 acts causally upstream of or within positive regulation of chemokine production [PMID 12855817]
- Ticam1 acts causally upstream of or within response to exogenous dsRNA [PMID 21703541]
- Ticam1 acts causally upstream of or within positive regulation of B cell proliferation [PMID 12855817]
- Ticam1 acts causally upstream of or within positive regulation of B cell activation [PMID 12855817]
- Ticam1 acts causally upstream of or within MyD88-independent toll-like receptor signaling pathway (occurs in fibroblast) [PMID 12855817]
- Ticam1 acts causally upstream of or within macrophage activation involved in immune response [PMID 12872135]
- Ticam1 acts causally upstream of or within response to lipopolysaccharide (occurs in macrophage) [PMID 12855817, PMID 12872135]
- Ticam1 acts causally upstream of or within defense response to virus [PMID 12872135]
- Ticam1 acts causally upstream of or within response to lipopolysaccharide (occurs in fibroblast) [PMID 12855817]
- Ticam1 acts causally upstream of or within lipopolysaccharide-mediated signaling pathway (occurs in fibroblast) [PMID 12855817]
- Ticam1 acts causally upstream of or within positive regulation of interleukin-6 production [PMID 12855817]
- Ticam1 acts causally upstream of or within positive regulation of type I interferon production [PMID 12872135]
- Ticam1 acts causally upstream of or within positive regulation of protein binding [PMID 19734906]
- Ticam1 acts causally upstream of or within positive regulation of tumor necrosis factor production [PMID 12872135]
- Ticam1 acts causally upstream of or within regulation of protein-containing complex assembly [PMID 12872135]
- Ticam1 acts causally upstream of or within apoptotic signaling pathway (occurs in macrophage) [PMID 12872135]
- Ticam1 has protein binding [PMID 19734906]
- Ticam1 has signaling adaptor activity; part of positive regulation of canonical NF-kappaB signal transduction [PMID 12471095, PMID 12855817, PMID 21441935, PMID 25736436]